RHEA:18417: lactosylceramide alpha-2,3-sialyltransferase

Enzyme classification: EC 2.4.3.9, lactosylceramide alpha-2,3-sialyltransferase
Equation: a beta-D-Gal-(1->4)-beta-D-Glc-(1<->1)-Cer(d18:1(4E)) + CMP-N-acetyl-beta-neuraminate = a ganglioside GM3 (d18:1(4E)) + CMP + H(+)
Left side:
- a beta-D-Gal-(1->4)-beta-D-Glc-(1<->1)-Cer(d18:1(4E)) [β-D-galactosyl-(1→4)-β-D-glucosyl-(1↔1)-N-acylsphingosine]: CHEBI:17950; formula C31H56NO13R, charge 0; SMILES *C(=O)N[C@@H](CO[C@@H]1O[C@H](CO)[C@@H](O[C@@H]2O[C@H](CO)[C@H](O)[C@H](O)[C@H]2O)[C@H](O)[C@H]1O)[C@H](O)/C=C/CCCCCCCCCCCCC
- CMP-N-acetyl-beta-neuraminate [CMP-N-acetyl-β-neuraminate(2−)]: CHEBI:57812; formula C20H29N4O16P, charge -2; SMILES CC(=O)N[C@H]1[C@H]([C@H](O)[C@H](O)CO)O[C@](OP(=O)([O-])OC[C@H]2O[C@@H](n3ccc(N)nc3=O)[C@H](O)[C@@H]2O)(C(=O)[O-])C[C@@H]1O
Right side:
- a ganglioside GM3 (d18:1(4E)) [α-N-acetylneuraminosyl-(2→3)-β-D-galactosyl-(1→4)-β-D-glucosyl-(1↔1')-N-acylsphingosine(1−)]: CHEBI:60065; formula C42H72N2O21R, charge -1; SMILES *C(=O)N[C@@H](CO[C@@H]1O[C@H](CO)[C@@H](O[C@@H]2O[C@H](CO)[C@H](O)[C@H](O[C@]3(C(=O)[O-])C[C@H](O)[C@@H](NC(C)=O)[C@H]([C@H](O)[C@H](O)CO)O3)[C@H]2O)[C@H](O)[C@H]1O)[C@H](O)/C=C/CCCCCCCCCCCCC
- CMP [cytidine 5'-monophosphate(2−)]: CHEBI:60377; formula C9H12N3O8P, charge -2; SMILES Nc1ccn([C@@H]2O[C@H](COP(=O)([O-])[O-])[C@@H](O)[C@H]2O)c(=O)n1
- H(+) [hydron]: CHEBI:15378; formula H, charge 1; SMILES [H+]
Reaction SMILES (left to right): *C(=O)N[C@@H](CO[C@@H]1O[C@H](CO)[C@@H](O[C@@H]2O[C@H](CO)[C@H](O)[C@H](O)[C@H]2O)[C@H](O)[C@H]1O)[C@H](O)/C=C/CCCCCCCCCCCCC.[H][C@@]1([C@H](O)[C@H](O)CO)O[C@](OP(=O)([O-])OC[C@H]2O[C@@H](N3C=CC(N)=NC3=O)[C@H](O)[C@@H]2O)(C(=O)[O-])C[C@H](O)[C@H]1NC(C)=O>>*C(=O)N[C@@H](CO[C@@H]1O[C@H](CO)[C@@H](O[C@@H]2O[C@H](CO)[C@H](O)[C@H](O[C@]3(C(=O)[O-])C[C@H](O)[C@@H](NC(C)=O)[C@H]([C@H](O)[C@H](O)CO)O3)[C@H]2O)[C@H](O)[C@H]1O)[C@H](O)/C=C/CCCCCCCCCCCCC.NC1=NC(=O)N([C@@H]2O[C@H](COP(=O)([O-])[O-])[C@@H](O)[C@H]2O)C=C1.[H+]
Status: approved, chemically balanced.
Gene Ontology function: GO:0047291 lactosylceramide alpha-2,3-sialyltransferase activity
Cross-references: Reactome R-HSA-9844860.2; MetaCyc 2.4.99.9-RXN; KEGG R03488
Specific form of: a beta-D-galactosyl-(1->4)-beta-D-glucosyl-(1<->1)-ceramide + CMP-N-acetyl-beta-neuraminate = a ganglioside GM3 + CMP + H(+) (RHEA:78467)

Enzymes curated in Swiss-Prot (5 proteins, 5 organisms):
- Homo sapiens (Human): ST3GAL5, Lactosylceramide alpha-2,3-sialyltransferase (Q9UNP4; physiological direction left-to-right; experimental; PMID:16934889, PMID:9822625)
- Mus musculus (Mouse): St3gal5, Lactosylceramide alpha-2,3-sialyltransferase (O88829; physiological direction left-to-right; experimental; PMID:10092602, PMID:12629211, PMID:9875239)
- Bos taurus (Bovine): ST3GAL5, Lactosylceramide alpha-2,3-sialyltransferase (Q70D51; physiological direction left-to-right; by similarity)
- Pan troglodytes (Chimpanzee): ST3GAL5, Lactosylceramide alpha-2,3-sialyltransferase (Q6KB55; physiological direction left-to-right; by similarity)
- Rattus norvegicus (Rat): St3gal5, Lactosylceramide alpha-2,3-sialyltransferase (Q68G12; physiological direction left-to-right; by similarity)

Literature: PMID:9822625, PMID:16934889, PMID:3838172, PMID:10092602, PMID:9875239
